STX3 (Homo sapiens): relations recorded in PANTHER
Pathway Commons derived these pairs by rule from the database's reactions. Any PMIDs belong to those reactions, and may not test the pair.

STX3 catalyses a step that follows the step catalysed by SLC18A1; SLC18A2.
STX3 catalyses a step that precedes the step catalysed by SLC6A4.